MNXR204574: reaction in the MetaNetX namespace

Reaction: (25R)-3alpha,7alpha-dihydroxy-5beta-cholestan-26-oate [side 1] = (25R)-3alpha,7alpha-dihydroxy-5beta-cholestan-26-oate [side 2]
Mass and charge balanced. Transport between compartments.
Compounds:
- (25R)-3alpha,7alpha-dihydroxy-5beta-cholestan-26-oate (MNXM1107209; chebi:58750), C27H45O4, charge -1, SMILES C[C@H](CCC[C@@H](C)[C@H]1CC[C@H]2[C@@H]3[C@H](O)C[C@@H]4C[C@H](O)CC[C@]4(C)[C@H]3CC[C@]12C)C(=O)[O-]

The same reaction in each source database:
- VMH DHCHOLESTANATEtm: 3alpha,7alpha-Dihydroxy-5beta-cholestanate [mitochondrion] => 3alpha,7alpha-Dihydroxy-5beta-cholestanate [peroxisome]
- VMH HMR_1694: 3alpha,7alpha-Dihydroxy-5beta-cholestanate [cytosol] => 3alpha,7alpha-Dihydroxy-5beta-cholestanate [mitochondrion]
- VMH r1011: 3alpha,7alpha-Dihydroxy-5beta-cholestanate [cytosol] => 3alpha,7alpha-Dihydroxy-5beta-cholestanate [endoplasmic reticulum]
